The Polysulfone Ultrafiltration Membrane (PUM) Family (TC 1.D.264)

Transporter Classification Database family. Class 1: Channels/Pores; subclass 1.D: Non-Ribosomally Synthesized Channels.

The Polysulfone Ultrafiltration Membrane (PUM) Family There are synergistic effects of deep eutectic solvents on the morphology and performance of polysulfone ultrafiltration membranes (Elhamarnah et al. 2024). The synthesis of flat sheet asymmetric Polysulfone (PSF) membranes using the Non-Solvent Induced Phase Separation (NIPS) method, enhanced by incorporating Deep Eutectic Solvents (DES) composed of Choline Chloride (ChCl) and DL-Malic Acid (MA). The research explores the individual and combined effects of ChCl and MA on membrane morphology and performance. Comprehensive characterization techniques, including Scanning Electron Microscopy (SEM), Fourier Transform Infrared Spectroscopy-Universal Attenuated Total Reflectance (FTIR-UATR), and Atomic Force Microscopy (AFM), were employed to analyze the structural and surface properties of the membranes. Key performance metrics such as Pure Water Permeability (PWP), protein and dye rejection, fouling behavior, porosity, surface hydrophilicity, and mechanical strength were evaluated. Results demonstrated that integrating DES into the PSF matrix significantly improved membrane properties. The 3% DES membrane exhibited the highest Pure Water Permeability (PWP) of 186.82 L/m2h/bar, the lowest water contact angle of 68.8°, and optimal balance in surface roughness parameters, leading to superior antifouling properties with high flux recovery ratio (FRR) and balanced reversible (Rr) and irreversible fouling (Rir) components. The ChCl (HBA) membrane displayed a notable PWP of 121.62 L/m2h/bar, large pore sizes (42.72 nm), and moderate surface roughness (Ra of 3.32 nm). In contrast, the MA (HBD) membrane demonstrated the highest hydrophilicity with the lowest contact angle (70.7°) and a compact, robust structure, despite its smallest pore sizes and lack of permeability. The findings underscore the synergistic effect of DES formation in the membrane, improving overall performance for ultrafiltration applications. This provides valuable insight into the distinct roles of ChCl as an HBA and MA as an HBD in DES-modified PSF membranes, revealing their individual contributions and the importance of optimizing DES components and concentrations for specific filtration applications (Elhamarnah et al. 2024).